# Uracil mustard
KEGG compound C11686

## Properties
Formula: C8H11Cl2N3O2
Exact mass: 251.0228
Mol weight: 252.09

## Comment
Same as: D06265

## Cross-references
CAS: 66-75-1
PubChem: 13851
NIKKAJI: J2.362K
